Reaction: CTP (MNXM1103718) + Phosphatidic acid (homo sapiens, C18:2, C16:0) (MNXM147273) = diphosphate (MNXM11) + CDP diacylglycerol (homo sapiens, C18:2, C16:0) (MNXM148132)
Not balanced or not checked.
Compounds:
- CTP (MNXM1103718; chebi:37563), C9H12N3O14P3, charge -4, SMILES NC1=NC(=O)N([C@@H]2O[C@H](COP(=O)([O-])OP(=O)([O-])OP(=O)([O-])[O-])[C@@H](O)[C@H]2O)C=C1
- Phosphatidic acid (homo sapiens, C18:2, C16:0) (MNXM147273; biggM:pa_hs_18_2_16_0)
- diphosphate (MNXM11; chebi:33019), HO7P2, charge -3, SMILES [H]OP(=O)([O-])OP(=O)([O-])[O-]
- CDP diacylglycerol (homo sapiens, C18:2, C16:0) (MNXM148132; biggM:cdpdag_hs_18_2_16_0)

The same reaction in each source database:
- BiGG: Diphosphate + CDP diacylglycerol (homo sapiens, C18:2, C16:0) = CTP C9H12N3O14P3 + H+ + Phosphatidic acid (homo sapiens, C18:2, C16:0)

Names: Phosphatidate cytidylyltransferase (C18:2,C16:0)

Source identifiers: BiGG CDS_18_2_16_0
MetaNetX MNXR96576
